Pathway figure: Under VG9VD2 T lymphocytes stress, the glutaminolysis intermediate glutamate enhances mitochondrial bioenergetics, resulting in STAT3 activation and PD-L1 expression in ABC-DLBCL cells
Paper: Glutaminolysis Mediated by MALT1 Protease Activity Facilitates PD-L1 Expression on ABC-DLBCL Cells and Contributes to Their Immune Evasion. Xichun Xia, et al. Front Oncol. 2018;8:632. PMC6305595, F8

Caption: Under Vγ9Vδ2 T lymphocytes stress, the glutaminolysis intermediate glutamate enhances mitochondrial bioenergetics, resulting in STAT3 activation and PD-L1 expression in ABC-DLBCL cells. This process is controlled by MALT1 protease activity via up-regulating GLS1 expression. These results show a novel regulatory pathway that endows ABC-DLBCL cells with an immunosuppressive property. Hence, manipulation of these pathways could hold enormous potential for the development of effective immunotherapy for ABC-DLBCL.
